MNXR193988: reaction in the MetaNetX namespace

Reaction: N-(14,15-epoxy-5Z,8Z,11Z-eicosatrienoyl)-ethanolamine + an oxidized flavin + H2O = a reduced flavin + O2 + N-(5Z,8Z,11Z,14Z-eicosatetraenoyl)-ethanolamine
Not balanced or not checked.
EC numbers: 1.14.14

The same reaction in each source database:
- MetaCyc RXN66-664: anandamide + dioxygen + a reduced [NADPH-hemoprotein reductase] => N-[(5Z,8Z,11Z)-14,15-epoxyicosatrienoyl]ethanolamine + H2O + an oxidized [NADPH-hemoprotein reductase]
